Regulon: LexA regulon
Organism: Sphingobium japonicum UT26S
Source: RegPrecise 3
Regulator type: Transcription factor
Regulation mode: repressor
Size: 13 genes in 10 operons
Method: comparative genomics reconstruction; positions are relative to the first gene's start codon
Biological process: SOS response
Effector: DNA damage
Regulator family: LexA
Regulator locus tag: SJA_C1-08440
Regulog: LexA - Sphingomonadales

Regulated operons:
- yoaA. Site: GTTTCCCTTTTGTTC at -36 (score 5.1). Genes: yoaA (SJA_C1-32440): DinG family ATP-dependent helicase YoaA.
- uvrA. Site: GAACAAATCTGGAAC at -64 (score 0.8). Genes: uvrA (SJA_C1-11700): Excinuclease ABC subunit A.
- PF04055. Site: GTTCTCTCTATGTTC at -25 (score 5). Genes: PF04055 (SJA_C1-17380): Radical SAM domain protein.
- lexA. Site: GTTCTCCATCCGTTC at -33 (score 5.1). Genes: lexA (SJA_C1-08440): SOS-response repressor and protease LexA (EC 3.4.21.88).
- recA. Site: GTTCCCCTCTTGTTC at -90 (score 5.3). Genes: recA (SJA_C1-32810): Recombinase A.
- imuA-imuB-dnaE2. Site: GAACAAATAGGGAAC at -19 (score 0.3). Genes: imuA (SJA_C1-11420): Predicted RecA/RadA recombinase; imuB (SJA_C1-11430): DNA polymerase-like protein PA0670; dnaE2 (SJA_C1-11440): DNA polymerase III alpha chain.
- rmuC. Site: GTTCACCTTTCGTTC at -30 (score 5). Genes: rmuC (SJA_C1-04020): DNA recombination protein RmuC.
- PF06319. Site: GTTCCCTTCATGTTC at -27 (score 5.2). Genes: PF06319 (SJA_C1-00110): Conserved hypothetical protein.
- radA-cvpA. Site: GTTCCTCATATGTTC at -30 (score 5.3). Genes: radA (SJA_C1-10500): DNA repair protein RadA; cvpA (SJA_C1-10510): Colicin V production protein.
- uvrD. Site: ATTCGCCTTTTGTTC at -87 (score 4.6). Genes: uvrD (SJA_C1-21470): ATP-dependent DNA helicase II.
